miRNA targeted network of cancer signaling including senescence
Identifying the miRNA Signature Association with Aging-Related Senescence in Glioblastoma. Mutharasu Gnanavel, et al. Int J Mol Sci. 2021 Jan;22(2):517. PMC7825621, F2

miRNA targeted network of cancer signaling including senescence. Signaling networks of different pathways identified from the analysis of over expressed miRNAs in GBM and their associated targets represented in this network. Black filled circles represent the miRNA input target genes identified from our enrichment analysis and target mapping. Filled Gray circles represent associated genes, having the closest functional relationships with input target genes. Gray diamond shaped nodes represent sub-networks or pathways, having a functional relationship with the genes of interest. Connecting edges are drawn based on the evidence from consolidated pathway databases, physical interactions, co-expression profile, pathways, and co-localization profiles. A network also showing clusters of four different signaling pathways, as highlighted; the top light purple ellipse shows that the most nodes and connections are linked to interleukin and immune response. The small circle on the left, highlighted with light green, shows transcriptional regulation related entries. The light red circle on the right most interestingly shows cancer-linked pathways in genes. The bottom yellow circle shows signaling pathways, which are very essential to cell cycle regulation. Four senescence-linked pathways are present, containing at least 14 genes, as listed in . Pathway information are selected, based onReactomePathway Database entries, mapping to the identified miRNA target from the network.

Automatic matches of the figure's words to Homo sapiens gene names (unchecked): IL3, ITGAL, KDM6B, RTN4, CEBPE, CELF1, CDKN2B, CCND2, CCND3, RBBP4, RBBP7, SMAD2, SUZ12, PCNA, E2F1, EED, EZH2, AEBP2
